Caption: Metabolic pathways involved in the [Z4], [Z6], or [Z7] group vs. the [K] group. Red fonts represent up-regulated metabolites in the [Z4], [Z6], or [Z7] group vs. the [K] group; Green fonts represent down-regulated metabolites in the [Z4], [Z6], or [Z7] group vs. the [K] group. Blue fonts represent the metabolic pathway.
Paper: Deciphering the Differential Effective and Toxic Responses of Bupleuri Radix following the Induction of Chronic Unpredictable Mild Stress and in Healthy Rats Based on Serum Metabolic Profiles. Xiaoxia Gao, et al. Front Pharmacol. 2017;8:995. PMC5775221, F8
Pathway figure: Metabolic pathways involved in the [Z4], [Z6], or [Z7] group vs
